# Mayaro fever
KEGG disease H01546
Category: Viral infectious disease

Mayaro fever is an infectious disease caused by Mayaro virus (MAYV), an alphavirus in the Togaviridae family of +ssRNA viruses, and transmitted by Haemagogus mosquitoes. MAYV was first isolated in 1954 in Trinidad.

[Pathogens]
Mayaro virus

[Parent group]
Mosquito-borne viral fever
Arthropod-borne viral fever

[Classification]
Human diseases in ICD-11 classification > 01 Certain infectious or parasitic diseases > Certain arthropod-borne viral fevers > 1D4Y  Other specified arthropod-borne viral fevers
Genome-based classification of infectious diseases > Viral infections > Infections caused by +ssRNA viruses

[Cross-references]
ICD-11: 1D4Y
ICD-10: A92.8
MeSH: D018354

[References]
Azevedo RS et al. Mayaro fever virus, Brazilian Amazon. Emerg Infect Dis 15:1830-2 (2009) doi:10.3201/eid1511.090461
Suhrbier A et al. Arthritogenic alphaviruses--an overview. Nat Rev Rheumatol 8:420-9 (2012) doi:10.1038/nrrheum.2012.64
Figueiredo ML and Figueiredo LT. Emerging alphaviruses in the Americas: Chikungunya and Mayaro. Rev Soc Bras Med Trop 47:677-83 (2014) doi:10.1590/0037-8682-0246-2014
